MK-129
KEGG compound C11034
Also called: 2-[p-(p-Chlorobenzyloxy)phenyl]-4,5,6,7-tetrahydroisoindoline-1,3-dione

Properties
* Formula: C21H18ClNO3
* Exact mass: 367.0975
* Mol weight: 367.8255

Cross-references
* CAS: 39986-11-3
* PubChem: 13217
* ChEBI: 6620
* NIKKAJI: J26.824K
